ALAS2 (Homo sapiens): relations recorded in HumanCyc
Pathway Commons derived these pairs by rule from the database's reactions. Any PMIDs belong to those reactions, and may not test the pair.

ALAS2 catalyses a step that follows the step catalysed by AGXT [PMID 2095458, 6783036]; AGXT2 [PMID 1939222, 2095458, 2158891, 2263504, 9038835, 9783918 and 3 more]; ANPEP [PMID 2095458]; CNDP2 [PMID 2095458, 19346245]; DPEP1 [PMID 2095458, 6293969]; DPEP2 [PMID 2095458, 12738806]; MMUT [PMID 1346616, 1939222, 2095458, 2263504, 2567699, 8990001 and 7 more]; PIPOX [PMID 2095458, 2263504, 10444331, 10642506]; SHMT1 [PMID 627563, 2095458, 8505317]; SHMT2 [PMID 627563, 2095458, 2263504, 8505317, 8611185, 8999870 and 1 more]; SLC36A1 [PMID 2095458, 12809675]; SLC38A5 [PMID 2095458]; SLC6A18 [PMID 2095458, 19478081]; SLC6A5 [PMID 2095458]; SLC6A9 [PMID 2095458].
ALAS2 catalyses a step that precedes the step catalysed by AACS [PMID 2095458]; ABHD14B [PMID 2095458, 31478652]; ACAA1 [PMID 2095458, 6766863, 11330072]; ACAA2 [PMID 2095458, 2263504, 7649996, 7775433, 7923814, 9469587 and 11 more]; ACAT1 [PMID 676035, 1939222, 2095458, 2263504, 3709573, 5725512 and 2 more]; ACAT2 [PMID 2095458, 15733928]; ACLY [PMID 2095458, 22718913]; ACSBG1 [PMID 2095458]; ACSBG2 [PMID 2095458]; ACSF3 [PMID 1939222, 2095458, 15469937, 16121195, 17762044, 21846720]; ACSL1 [PMID 2095458, 2263504, 9784915, 10479480, 10548543, 10675551 and 1 more]; ACSL3 [PMID 2095458, 2263504, 9784915, 10479480, 10675551, 11707336]; ACSL6 [PMID 2095458, 15655248]; ACSM1 [PMID 1939222, 2095458, 2263504, 3297476, 10434065, 11470804 and 2 more]; ACSM3 [PMID 2095458]; ACSM4 [PMID 1939222, 2095458, 3705620, 5862532, 10434065, 12616642 and 1 more]; ACSM5 [PMID 1939222, 2095458, 3705620, 5862532, 10434065, 12616642 and 1 more]; ACSM6 [PMID 2095458]; ACSS1 [PMID 1939222, 2095458, 2263504, 4326157, 11150295, 16121195 and 2 more]; ACSS2 [PMID 2095458, 10843999]; ACSS3 [PMID 1939222, 2095458, 16121195, 16788062, 17762044]; ALDH1B1 [PMID 2095458]; ALDH3A1 [PMID 2095458]; ALDH3B1 [PMID 2095458]; ALDH3B2 [PMID 2095458].
ALAS2 catalyses a step that precedes the step catalysed by ALDH6A1 [PMID 1527093, 1939222, 2095458, 2263504, 6418146, 10947204 and 1 more]; BCKDHA [PMID 1429740, 1939222, 2095458, 2188967, 2263504, 2365818 and 8 more]; BCKDHB [PMID 1429740, 1939222, 2095458, 2188967, 2263504, 2365818 and 10 more]; CPT1A [PMID 2095458, 9691089]; CPT1B [PMID 2095458, 9344464]; CPT1C [PMID 2095458]; CPT2 [PMID 1528846, 1939222, 1988962, 2095458, 2263504, 7711730 and 2 more]; DBT [PMID 1429740, 1939222, 2095458, 2188967, 2263504, 2365818 and 8 more]; DHTKD1 [PMID 1939222, 2095458, 2188967, 9727038, 11752427, 15946682 and 2 more]; DLD [PMID 1429740, 1542694, 1939222, 2095458, 2188967, 2263504 and 19 more]; HADHB [PMID 1550553, 1939222, 2095458, 2263504, 7639525, 7649996 and 14 more]; SCP2 [PMID 2095458, 2263504, 10706581]; SLC27A2 [PMID 2095458, 10198260, 21683154]; SLC27A4 [PMID 2095458, 15653672]; SLC27A5 [PMID 2095458].